OR5H15 (olfactory receptor, family 5, subfamily H, member 15)
Signalling relations curated in SPIKE. Organism: Homo sapiens.

Member of: Olfactory receptors-F5 (family)